Organism: Homo sapiens

Complexes listed under this subunit:
1. Class II MHC: HLA-DOB, [this subunit] [SIGNOR]
2. Class II MHC: HLA-DQB1, [this subunit] [SIGNOR]
3. Class II MHC: HLA-DQB2, [this subunit] [SIGNOR]
4. Class II MHC: HLA-DRB4, [this subunit] [SIGNOR]
5. Class II MHC: [this subunit], HLA-DRB3 [SIGNOR]
6. Class II MHC: [this subunit] x2, HLA-DMB x2 [PDB, SIGNOR; PDB:2bc4, PDB:1hdm]

Subunit: HLA-DMA